RXRA: pathway-derived functional interactions
Reactome functional interaction network. Organism: Homo sapiens.

- RXRA acts on [activation, expression control] RXRB.
- RXRA acts on [activation, same complex, shared input] GPS2, NCOR2, NR1H4.
- RXRA acts on [activation, same complex] NR1H2, NR1H3.
- RXRA acts on [activation] CPT1A, GTF2A1, GTF2B, GTF3A, NR3C1, POLR2, SLC10A2.
- RXRA acts on [expression control, same complex, same reaction, shared input] NCOA3.
- RXRA acts on [expression control, same complex, shared input] RARB.
- RXRA acts on [expression control] AGT, ALDH1A2, APOA1, APOB, APP, AURKB, BRCA1, CASP14, CCNK, CD74, CPNE5, CTCFL, DEAF1, DUSP22, EFNA1, EHF, EVL, FANK1, FOXA1, FZD2, GATA1, GRHL3, GSC, GTSF1, H1-3, H1-6, HAMP, HBZ, HCFC1, HNF4A, HOXB9, ID1, IFI27, IL1A, IL1B, IRF2, ITGB1BP1, KDM5B, KRT6A, KRTDAP, LMO2, LRIF1, MAGEA12, MAGEA2, MAGEA3, MAGEA6, MAGEB1, MAGEB2, NACC1, NFE2, NFKBIA, NOTCH3, NPNT, NR0B2, NR2F6, NSD2, OSGIN1, PCK1, PIM1, PKP1, PMF1, PRKCB, PRM1, PRM2, PRM3, PRNP, RECQL5, RHOXF2, RHOXF2B, RUNX3, SEMA3E, SFRP1, SP5, SRCAP, ST8SIA2, STAT5A, STAT5B, TAF9, TEX15, TLR7, TP53INP2, TP63, UNC45B, USP20, WDTC1, ZGPAT, ZMYND8, ZNF131, ZNF175, ZNF365, ZNF460, ZNF587, ZNF805.
- RXRA acts on and is acted on by [activation, expression control, same complex] AJUBA.
- RXRA acts on and is inhibited (-) by [activation, expression control, inhibition, same complex, shared input] HDAC1.
- RXRA acts on and is inhibited (-) by [activation, expression control, inhibition] EGR2, NR1D1.
- RXRA acts on and is inhibited (-) by [activation, inhibition, same complex, same reaction, shared input] EP300.
- RXRA acts on and is inhibited (-) by [activation, inhibition, same complex, shared input] HDAC3, NCOR1.
- RXRA acts on and is inhibited (-) by [activation, inhibition, same complex] RBBP4, RBBP7.
- RXRA acts on and is inhibited (-) by [activation, inhibition, same reaction] SP1.
- RXRA acts on and is inhibited (-) by [activation, inhibition] AHRR, CHD3, CHD4, HDAC2, HELLS, HOXB3, JUN, KLF16, MBD3, MTA1, MTA2, MTA3, MTF1, MYCN, RELA, SMAD3, SMAD4, TGFB1, TNF, WNT1, WNT10B, ZNF423.
- RXRA inhibits (-) [inhibition, same complex, same reaction, shared input] CARM1, CHD9, CREBBP, HELZ2, MED1, NCOA1, NCOA2, SMARCD3, TBL1X, TBL1XR1, TGS1.
- RXRA inhibits (-) [inhibition] CYP7A1, CYP7B1, RPS6KB1.
- RXRA inhibits (-) and is acted on by [activation, inhibition, same reaction] CEBPA.
- RXRA inhibits (-) and is acted on by [activation, inhibition] AR.
- RXRA inhibits (-) and is acted on by [catalysis, inhibition, same complex, same reaction, shared input] NCOA6.
- RXRA inhibits and is inhibited by (-) [inhibition, same complex, same reaction, shared input] PPARA.
- RXRA is acted on by [activation] AKT1, CDK1, HOXA1, MAPK1, MAPK3, MAPK8, PRKCA, PRKCG, RB1, SIRT1.
- RXRA is acted on by [catalysis, same complex, shared input] ASH2L, DPY30, KDM6A, KMT2C, KMT2D, PAGR1, PAXIP1, RBBP5, WDR5.
- RXRA is acted on by [catalysis, shared input] SUMO1, UBE2I.
- RXRA is functionally linked, without direction, to [activation, inhibition] CDK5.
- RXRA is functionally linked, without direction, to [same complex, same reaction, shared input] CCNC, CDK19, CDK8, FAM120B, H3-3A, H3C1, H3C15, H4C1, MED10, MED11, MED12, MED13, MED13L, MED14, MED15, MED16, MED17, MED18, MED19, MED20, MED21, MED22, MED23, MED24, MED25, MED26, MED27, MED28, MED29, MED30, MED31, MED4, MED6, MED7, MED8, MED9, POLR2A, POLR2B, POLR2C, POLR2D, POLR2E, POLR2F, POLR2G, POLR2H, POLR2I, POLR2J, POLR2K, POLR2L, PPARGC1A, PPARGC1B, THRAP3.
- RXRA is functionally linked, without direction, to [same complex, shared input] ABCA1, BCL2, CCNH, CITED2, CRABP2, DKFZP761C0417, FABP5, KAT2B, KDM1A, KDM1B, KDM3A, KDM4A, NCOA4, NR4A1, NRIP1, PAX6, PPARD, RARA, RARG, SIN3A, SIN3B, SRA1, VDR.
- RXRA is functionally linked, without direction, to [same complex] ARID1A, BAF53A, BAZ1B, CHAF1A, CTCF, EED, EZH2, PCGF2, SMARCC2, SUPT16H, SUZ12, TOP2B, YY1.
- RXRA is functionally linked, without direction, to [same reaction, shared input] HOXB1, MEIS1, PBX1, PKNOX1.
- RXRA is functionally linked, without direction, to [same reaction] AHR, BMAL1, CCND3, CDK4, CEBPB, CLOCK, CNOT6, CNOT9, EBF1, ESRRA, MYF5, MYF6, MYOD1, MYOG, NFYA, NFYB, NFYC, NPAS2, NRF1, PIAS2, PML, RORA, SNW1, SPI1, SREBF1, SREBF2, TCF3, ZNF335.
- RXRA is functionally linked, without direction, to [shared input] FABP1, FABP4.
- RXRA is inhibited by (-) [inhibition, same complex, same reaction, shared input] EBF2, HNRNPU, PPARG.
- RXRA is inhibited by (-) [inhibition] ARNT, ARNT2, PHLDA1.